# ygfZ

Organism: Escherichia coli K-12 MG1655
Source: RegulonDB 14.5
Location: 3041313-3042293, forward strand
Promoter sequences: the transcription start is the capital letter

Genes in order:
1. ygfZ (b2898): folate-binding protein YgfZ

Transcription units:
- ygfZ, from promoter ygfZp, start -31 from ygfZ, sequence gcacagatcgcgtagtgaaagcacttgcattgcctcatagctcttttaccattagtcattAatacgccgttaagcaactca. Weak evidence.
